Coasy (MGI:MGI:1918993)
GO-CAM causal activity model. Organism: Mus musculus.

Annotated activities:
- Coasy has dephospho-CoA kinase activity [sequence orthology: PMID 11994049]
- Coasy acts causally upstream of or within coenzyme A biosynthetic process [sequence orthology: PMID 11994049]
- Coasy has pantetheine-phosphate adenylyltransferase activity [mutant phenotype: PMID 11980892]